EC 1.18.6.1: nitrogenase (BRENDA) (part 6 of 8)
Reaction: 8 reduced ferredoxin + 8 H+ + N2 + 16 ATP + 16 H2O = 8 oxidized ferredoxin + H2 + 2 NH3 + 16 ADP + 16 phosphate

Function:
- NifEN plays an essential role in the biosynthesis of the nitrogenase iron-molybdenum, FeMo, cofactor. It is an alpha2beta2 tetramer that is homologous to the catalytic MoFe protein, NifDK, component of nitrogenase. NifEN serves as a scaffold for the conversion of an iron-only precursor to a matured form of the M cluster before delivering the latter to its target location within NifDK, NifEN crystal structure analysis, overview; Azotobacter vinelandii [Kaiser 2011]
- comparison of reaction mecanisms of nitrogenase, EC 1.18.6.1, and multiheme cytochrome c nitrite reductase, ccNIR, EC 1.7.2.2, overview; Azotobacter vinelandii [Shaw 2014]
- nitrogenase is a protein complex that is required for biological nitrogen fixation. It is made up of a nitrogenase, which is a NifD2/NifK2 heterotetramer, and a nitrogenase reductase, which is a homodimer of NifH; Methanocaldococcus jannaschii [Huang 2011]
- pattern of nitrogenase activity during the light-dark cycle, overview; Gloeothece sp., Crocosphaera watsonii [Compaore 2010]
- primary sequences of NifEN and MoFe proteins; Azotobacter vinelandii [Hu 2010]
- structure of the alpha70Ile MoFe protein compared to the alpha70Val wild-type MoFe protein, shows a delta-methyl group of alpha70Val that is positioned over Fe6 within the active site FeMo-cofactor; Azotobacter vinelandii [Sarma 2010]
- evolution (NifEN and MoFe protein have evolved from the replication and divergence of a common ancestral gene. NifEN is catalytically active early on in the course of evolution, when the mantle of earth is likely more reduced. Later, NifEN might have gradually evolved into an effective enzyme with a wide range of substrates, i.e. the MoFe protein, while in the meantime adjusting its own role toward synthesizing a catalytically more powerful cofactor, i.e. the iron-molybdenum cofactor); Azotobacter vinelandii [Hu 2010]
- evolution (substrate specificity and evolutionary implications of a recombinant chimeric NifDK enzyme carrying NifB-co at its active site, NifDK/NifB-co, overview); Klebsiella pneumoniae [Soboh 2010]
- evolution the ability of V nitrogenase to catalyze both CO and N2 reductions suggests a potential link between the evolution of carbon and nitrogen cycles; Azotobacter vinelandii [Lee 2010]
- like the nif-encoded molybdenum nitrogenase, the vnf-encoded V nitrogenase is composed of a specific reductant and a catalytic component. Both nitrogenases use a catalytic mechanism that involves ATP-dependent electron transfer from a reductant, the nifH- or vnfH-encoded Fe protein, to the catalytic component, i.e. nifDK-encoded MoFe protein or vnfDGK-encoded VFe protein, and the reduction of N2 at the cofactor site, i.e. FeMoco or FeVco, of the latter; Azotobacter vinelandii [Lee 2010]
- malfunction (the hesA mutation of Paenibacillus polymyxa strain WLY78 leads to nearly complete loss of nitrogenase activity. The suppression of the enzyme activity can be partially overcome by the addition of high levels of molybdate or cystine. The nitrogenase activity of the hesA mutant cannot be completely restored by Klebsiella oxytoca nifQ or Escherichia coli moeB genes. In addition, the hesA mutation does not affect nitrate reductase activity of Paenibacillus polymyxa strain WLY78); Paenibacillus polymyxa [Liu 2019]
- metabolism (NifB and NifEN are two essential elements immediately adjacent to each other along the biosynthetic pathway of FeMoco. The 8Fe-precursor is present in the NifEN entity of a synthetic NifEN-B fusion protein, and additional [Fe4S4]-type cluster species are present in the NifB entity of NifEN-B. The cluster species in NifEN-B consist of both SAM-motif- and non-SAM-motif-bound [Fe4S4]-type clusters. The non-SAM-motif [Fe4S4]-cluster is a NifB-bound intermediate of FeMoco assembly, which could be converted to the 8Fe-precursor in a SAM-dependent mechanism); Azotobacter vinelandii [Wiig 2011]
- metabolism (posttranslational regulation of nitrogenase activity in Rhodopseudomonas palustris depends on proteins DraT2, an ADP-ribosyltransferase, and GlnK2, an NtrC-regulated PII protein. GlnK2 is not well expressed in ammonium-grown NifA mutant cells that express nitrogenase genes constitutively and produce H2 when grown with ammonium as a nitrogen source. The mutant strain has elevated nitrogenase activity due to overexpression of the nif genes, and this increased amount of expression overwhelms a basal level of activity of DraT2 in ammonium-grown cells. Insufficient levels of both GlnK2 and DraT2 allow H2 production by an nifA* mutant grown with ammonium. Inactivation of the nitrogenase posttranslational modification system by mutation of draT2 results in increased H2 production by the ammonium-grown mutant cells); Rhodopseudomonas palustris [Heiniger 2012]
- metabolism (the diazotrophic Paenibacillus polymyxa WLY78 possesses a minimal nitrogen fixation gene cluster consisting of nine genes (nifB nifH nifD nifK nifE nifN nifX hesA and nifV). Notably, the hesA gene contained within the nif gene cluster is also found within nif gene clusters among diazotrophic cyanobacteria and Frankia. The predicted product HesA is a member of the ThiF-MoeB-HesA family containing an N-terminal nucleotide binding domain and a C-terminal MoeZ/MoeB-like domain); Paenibacillus polymyxa [Liu 2019]
- nitrogenase consists of the Fe protein, encoded by nifH, and the MoFe protein, encoded by nifD and nifK. The Fe protein is a homodimer containing a single [4Fe-4S] cluster and functions as an ATP-dependent electron donor to the MoFe protein, which is bound at the active site and alpha2beta2 heterotetramer with each nifD-encoded alpha subunit coordinating the FeMo cofactor that binds and reduces substrate, while alpha plus the nifK-encoded beta subunits coordinate the [8Fe-7S] P-cluster; Anabaena sp. [Masukawa 2010]
- physiological function (the conversion of N2 into NH3 is catalyzed by the nitrogenase enzyme, which is composed of two metalloproteins: NifDK, also termed dinitrogenase or MoFe protein, and NifH, also termed dinitrogenase reductase or Fe protein); Klebsiella pneumoniae [Soboh 2010]
- physiological function (the enzyme is involved in the N2 fixation mechanism, that proceeds via two different pathways, overview. N2 and NO2- reduction pathways converge upon reduction of NH2NH2 and NH2OH bound states to form state H with [-NH2] bound to the FeMo cofactor. Final reduction converts reaction intermediates H to I, with NH3 bound to the FeMo cofactor, supporting a N2 fixation mechanism in which liberation of the first NH3 occurs upon delivery of five [e-/H+] to N2, but a total of seven [e-/H+] to FeMo cofactor when obligate H2 evolution is considered, and not earlier in the reduction process); Azotobacter vinelandii [Shaw 2014]
- physiological function nitrogenase, an oxygen-labile enzyme typically containing an iron-molybdenum cofactor active site, is responsible for nitrogen fixation producing photobiological H2 as a byproduct; Anabaena sp. [Masukawa 2010]
- physiological function the diminished H2 evolution by V nitrogenase originates from the diversion of electrons toward CO reduction, in contrast to the Mo nitrogenase; Azotobacter vinelandii [Lee 2010]

Localisation:
- not established, whether the nitrogenase exists in vivo in a specific particle or whether the nitrogenase proteins are bound nonspecifically to the membranes of some cells; Bradyrhizobium japonicum, Klebsiella pneumoniae, Clostridium pasteurianum, Azotobacter vinelandii, Paenibacillus polymyxa, Rhodospirillum rubrum, Allochromatium vinosum, Bradyrhizobium lupini, Anabaena cylindrica, Azotobacter chroococcum, Corynebacterium flavescens [Winter 1976]
- chloroplast; Fischerella sp. [Stal 2017]
- cytosol; Lotus japonicus [Kato 2010]

Source tissue:
- cultivated as symbiont in Lotus japonicus root nodules; Mesorhizobium loti [Thapanapongworakul 2010]
- highest nitrogenase activity is observed at 29°C growth temperature. At 31°C and above, nitrogenase activity is not detected 41°C and above. Enzyme activity and acetylene production in relation to growth conditions, overview. Pattern of nitrogenase activity during the light-dark cycle, overview; Gloeothece sp. [Compaore 2010]
- highest nitrogenase activity is observed at 29°C growth temperature. At 31°C and above, nitrogenase activity is not detected, enzyme activity and acetylene production in relation to growth conditions, overview. Pattern of nitrogenase activity during the light-dark cycle, overview; Crocosphaera watsonii [Compaore 2010]
- heterocyst (in heterocysteous cyanobacteria exclusive site of N2 fixation during aerobic growth); Cyanobacterium sp. [Houchins 1984]
- root nodule; Lotus japonicus [Kato 2010]
- root nodule (bacteroid); Bradyrhizobium japonicum, Klebsiella pneumoniae, Clostridium pasteurianum, Azotobacter vinelandii, Allochromatium vinosum, Bradyrhizobium lupini, Azotobacter chroococcum [Eady 1980, Whitting 1974]
- the enzyme is localized to the microaerobic environment of heterocysts, a highly differentiated subset of the filamentous cells; Anabaena sp. [Masukawa 2010]

Post-translational modification:
- model for posttranslational regulation of nitrogen fixation where the PII homologues Nifl1 and Nifl2 have an inhibitory effect on nitrogenase activity that is counteracted by high levels of 2-oxoglutarate, which acts as a signal of nitrogen limitation; Methanococcus maripaludis [Dodsworth 2005]
- posttranslational regulation of nitrogenase is mediated via GlnD, a bifunctional uridylyltransferase/uridylyl-removing enzyme which is important in nitrogen assimilation and metabolism; Rhodospirillum rubrum [Zhang 2005]

Variants:
- a MoFeP variant labeled on its surface with a Ru-photosensitizer is shown to photocatalytically reduce protons and acetylene, most likely at its active site, FeMoco. The uncoupling of nitrogenase catalysis from ATP hydrolysis enables the study of redox dynamics within MoFeP and the population of discrete reaction intermediates, overview; Azotobacter vinelandii [Roth 2010]
- a P-cluster variant, which consists of paired [Fe4S4]-like clusters, can catalyze ATP-independent substrate reduction in the presence of a strong reductant, europium (II) diethylenetriaminepentaacetate [Eu(II)-DTPA]. The observation of a decrease of activity in the rank DELTAnifH, DELTAnifB/DELTAnifZ, and DELTAnifB MoFe protein, corresponds to a decrease of the amount of variant P-clusters in these cofactor-deficient proteins and firmly establishes the variant P-cluster as a catalytically active metal center in Eu(II)-diethylenetriaminepentaacetate-driven reactions. The variant P-cluster is not only capable of catalyzing the two-electron reduction of proton, acetylene, ethylene, and hydrazine, but also capable of reducing cyanide, carbon monoxide, and carbon dioxide to alkanes and alkenes; Azotobacter vinelandii [Lee 2012]
- construction of 2 mutants strain: 1 kanamycin-resistant with a deletion in NifHDK and 1 kanamycin, gentamycin, and molybdenum-resistant with double deletion in nif HDK and modABCD; Rhodobacter capsulatus [Schneider 1997]
- construction of a hesA mutant of Paenibacillus polymyxa strain WLY78 leading to nearly complete loss of nitrogenase activity. The mRNA level of nifV gene is not affected by the hesA mutation. The hesA mutant requires high levels of molybdate for nitrogenase activity. The use of cystine as the only sulfur source can suppress the effect of hesA mutation on nitrogenase activity, but the addition of cystine cannot affect the requirement of molybdenum for maximum nitrogenase activity. The nitrogenase activity of the hesA mutant cannot be completely restored by Klebsiella oxytoca nifQ or Escherichia coli moeB genes; Paenibacillus polymyxa [Liu 2019]
- construction of mutant Azotobacter vinelandii strains DJ1242, DJ1313, and DJ1495, the mutant show loss of the ability to grow under nitrogen fixing conditions, phenotypes, overview; Azotobacter vinelandii [Dos Santos 2007]
- construction of mutant strain RP114; Azotobacter vinelandii [Pau 1989b]
- deletion of nifH results in an enzyme complex with a MoFe protein exhibiting altered redox properties and no EPR signal, a Fe protein Lys127 deletion mutant mimics the MgATP-bound-conformation and inhibits nucleotide hydrolyzing activity, formation of nondissociating complex with the MoFe protein; Azotobacter vinelandii [Igarashi 2003]
- generation of a chimeric enzyme NifDK/NifB-co in which the active site iron-molybdenum cofactor is replaced by NifB-co. NifB is a S-adenosyl-L-methionine radical enzyme that functions in the synthesis of NifB-co, an early precursor to FeMo-cofactor. In contrast to the NifDK protein containing FeMo-cofactor at the active site, NifB-co-containing NifDK is unable to reduce N2 into NH3; Klebsiella pneumoniae [Soboh 2010]
- in vitro synthesis of the iron-molybdenum cofactor of nitrogenase using purified proteins, a minimal in vitro system, containing NifB, NifEN, and NifH proteins, together with Fe2+, S2-, MoO4 2-, R-homocitrate, S-adenosyl methionine, and Mg-ATP, is sufficient for the synthesis of FeMo-co and the activation of apo-dinitrogenase under anaerobic-reducing conditions, modeling, overview; Azotobacter vinelandii [Curatti 2007]
- natural nifB deletion mutant, MoFe protein without FeMo-cofactor and with small changes in the electronic properties of the [4Fe-4S] cluster; Azotobacter vinelandii [Christiansen 1998]
- reduction of nitrogenase activity in cells overexpressing PII protein participating in nif regulation is due to partial ADP-ribosylation of the Fe-protein under derepressing conditions and a reduction in the amount of Fe-protein. In cells overexpressing the PZ protein which negatively regulates ammonium transport the nitrogenase reactivation after an ammonium shock is delayed; Azospirillum brasilense [Huergo 2005]
- strains mutated in the nifX or orf1 genes show 90% or 50% reduction in nitrogenase activity under low levels of iron or molybdenum, respectively; Herbaspirillum seropedicae [Klassen 2003]
- study of two nifB deletion mutants, having His-tagged MoFe/VFe protein, and two nifH deletion mutants, having His-tagged MoFe proteins, with catalytically active P-cluster variants presumably composed of [4Fe-4S]-like centers that are clearly distinct from the normal P-clusters. Proteins are active in terms of H2 evolution, C2H2 reduction, and N2 fixation upon FeMoco insertion; Azotobacter vinelandii [Hu 2005]
- transposon insertion mutants of several plasmids; Bradyrhizobium japonicum [Fuhrmann 1982]
- A175G (shows in vivo 55% of enzyme activity compared to wild-type, in vitro 20% activity remaining with purified enzyme, slowlier conformational change upon binding of MgATP, model of steric interactions using x-ray crystal structures); Azotobacter vinelandii [Bursey 1998]
- A175S (unable to support substrate reduction because of an inability to undergo a required MgATP-induced conformational change); Azotobacter vinelandii [Bursey 1998]
- D125E (site-directed mutagenesis, mutation alters the properties of the MgATP2- binding site with bound MgADP); Azotobacter vinelandii [Igarashi 2003]
- DELTAC153 (mutation in the MoFe protein of nitrogenase. The rate of oxidation of Fe-protein F1+ to this MoFe protein variant is unchanged from the rate to the wild-type MoFe protein, providing further evidence against a gated hopping electron tansfer model); Azotobacter vinelandii [Danyal 2011]
- engineering of cyanobacterial strains for enhanced photobiological production of H2 in an aerobic, nitrogen-containing environment, overview; Anabaena sp. [Masukawa 2010]
- F388 A site-directed mutagenesis, a variant of NifDDELTAHup, nitrogen-fixing ability, H2 production rate, and reduction rate of acetylene (under Ar) of the mutant compared to the NifD control, overview; Anabaena sp. [Masukawa 2010]
- F388H site-directed mutagenesis, a variant of NifDDELTAHup, nitrogen-fixing ability, H2 production rate, and reduction rate of acetylene (under Ar) of the mutant compared to the NifD control, overview; Anabaena sp. [Masukawa 2010]
- F388T site-directed mutagenesis, a variant of NifDDELTAHup, nitrogen-fixing ability, H2 production rate, and reduction rate of acetylene (under Ar) of the mutant compared to the NifD control, overview; Anabaena sp. [Masukawa 2010]
- F388Y site-directed mutagenesis, a variant of NifDDELTAHup, nitrogen-fixing ability, H2 production rate, and reduction rate of acetylene (under Ar) of the mutant compared to the NifD control, overview; Anabaena sp. [Masukawa 2010]
- G69S (random mutagenesis, beta-subunit residue mutant of the MoFe protein shows highly decreased affinity for acetylene, acetylene inhibits the mutants nitrogen reduction activity in a competitive mode in contrast to the wild-type enzyme); Azotobacter vinelandii [Igarashi 2003]
- H195G (alpha-His of MoFe protein, site directed mutagenesis, reduced MoFe protein activity, slightly decreased Fe protein activity, altered phenotype); Azotobacter vinelandii [Kim 1995]
- H195L (alpha-His of MoFe protein, site directed mutagenesis, reduced MoFe protein activity, increased Fe protein activity, altered phenotype); Azotobacter vinelandii [Kim 1995]
- H195N (alpha-His of MoFe protein, site directed mutagenesis, reduced MoFe protein activity, altered phenotype); Azotobacter vinelandii [Kim 1995]
- H195N (alphaHis195 of MoFe protein, shows 59% activity compared to wild-type, substrate CN-, NH3 and CH4 production from CN- are decreased by C2H2 addition, NH3 production decreased much less); Azotobacter vinelandii [Fisher 2000]
- H195Q (alpha-His of MoFe protein, site directed mutagenesis, decreased MoFe protein activity, altered phenotype); Azotobacter vinelandii [Kim 1995]
- H195Q (alphaHis195 of MoFe protein, shows 159% activity compared to wild-type, substrate CN-, NH3 and CH4 production from CN- are decreased by C2H2 addition); Azotobacter vinelandii [Fisher 2000]
- H195Q (below 2% N2 reducing activity remaining compared to wild-type due to less effective N2 binding); Azotobacter vinelandii [Dilworth 1998]
- H195Q (the mutant shows stronger nuclear resonance vibrational spectroscopy features in the Fe-CO region compared to wild type enzyme); Azotobacter vinelandii [Scott 2014]
- H195T (alpha-His of MoFe protein, site directed mutagenesis, reduced MoFe protein and Fe protein activity, altered phenotype); Azotobacter vinelandii [Kim 1995]
- H195Y (alpha-His of MoFe protein, site directed mutagenesis, reduced MoFe protein and Fe protein activity, altered phenotype); Azotobacter vinelandii [Kim 1995]
- H197A site-directed mutagenesis, a variant of NifDDELTAHup, nitrogen-fixing ability, H2 production rate, and reduction rate of acetylene (under Ar) of the mutant compared to the NifD control, overview; Anabaena sp. [Masukawa 2010]
- H197D site-directed mutagenesis, a variant of NifDDELTAHup, nitrogen-fixing ability, H2 production rate, and reduction rate of acetylene (under Ar) of the mutant compared to the NifD control, overview; Anabaena sp. [Masukawa 2010]
- H197E site-directed mutagenesis, a variant of NifDDELTAHup, nitrogen-fixing ability, H2 production rate, and reduction rate of acetylene (under Ar) of the mutant compared to the NifD control, overview; Anabaena sp. [Masukawa 2010]
- H197F site-directed mutagenesis, a variant of NifDDELTAHup, nitrogen-fixing ability, H2 production rate, and reduction rate of acetylene (under Ar) of the mutant compared to the NifD control, overview; Anabaena sp. [Masukawa 2010]
- H197G site-directed mutagenesis, a variant of NifDDELTAHup, nitrogen-fixing ability, H2 production rate, and reduction rate of acetylene (under Ar) of the mutant compared to the NifD control, overview; Anabaena sp. [Masukawa 2010]
- H197K site-directed mutagenesis, a variant of NifDDELTAHup, nitrogen-fixing ability, H2 production rate, and reduction rate of acetylene (under Ar) of the mutant compared to the NifD control, overview; Anabaena sp. [Masukawa 2010]
- H197L site-directed mutagenesis, a variant of NifDDELTAH, nitrogen-fixing ability, H2 production rate, and reduction rate of acetylene (under Ar) of the mutant compared to the NifD control, overviewup; Anabaena sp. [Masukawa 2010]
- H197N site-directed mutagenesis, a variant of NifDDELTAHup, nitrogen-fixing ability, H2 production rate, and reduction rate of acetylene (under Ar) of the mutant compared to the NifD control, overview; Anabaena sp. [Masukawa 2010]
- H197Q site-directed mutagenesis, a variant of NifDDELTAHup, nitrogen-fixing ability, H2 production rate, and reduction rate of acetylene (under Ar) of the mutant compared to the NifD control, overview; Anabaena sp. [Masukawa 2010]
- H197R site-directed mutagenesis, a variant of NifDDELTAHup, nitrogen-fixing ability, H2 production rate, and reduction rate of acetylene (under Ar) of the mutant compared to the NifD control, overview; Anabaena sp. [Masukawa 2010]
- H197S site-directed mutagenesis, a variant of NifDDELTAHup, nitrogen-fixing ability, H2 production rate, and reduction rate of acetylene (under Ar) of the mutant compared to the NifD control, overview; Anabaena sp. [Masukawa 2010]
- H197T site-directed mutagenesis, a variant of NifDDELTAHup, nitrogen-fixing ability, H2 production rate, and reduction rate of acetylene (under Ar) of the mutant compared to the NifD control, overview; Anabaena sp. [Masukawa 2010]
- H197Y site-directed mutagenesis, a variant of NifDDELTAHup, nitrogen-fixing ability, H2 production rate, and reduction rate of acetylene (under Ar) of the mutant compared to the NifD control, overview; Anabaena sp. [Masukawa 2010]
- K15Q (site-directed mutagenesis, mutation inhibits the communication of the [4Fe4S] cluster with the MgATP2- binding site); Azotobacter vinelandii [Igarashi 2003]
- Q191A/V70A (site-directed mutagenesis, the double mutation does result in significant reduction of 2-butyne, with the exclusive product being 2-cis-butene); Azotobacter vinelandii [Dos Santos 2007]
- Q191K (alphaGln191 of MoFe protein, shows 6% activity compared to wild-type, substrate CN-, not affected by addition of C2H2); Azotobacter vinelandii [Fisher 2000]
- Q193A site-directed mutagenesis, a variant of NifDDELTAHup, nitrogen-fixing ability, H2 production rate, and reduction rate of acetylene (under Ar) of the mutant compared to the NifD control, overview; Anabaena sp. [Masukawa 2010]
- Q193G site-directed mutagenesis, a variant of NifDDELTAHup, nitrogen-fixing ability, H2 production rate, and reduction rate of acetylene (under Ar) of the mutant compared to the NifD control, overview; Anabaena sp. [Masukawa 2010]
- Q193H site-directed mutagenesis, a variant of NifDDELTAHup, nitrogen-fixing ability, H2 production rate, and reduction rate of acetylene (under Ar) of the mutant compared to the NifD control, overview; Anabaena sp. [Masukawa 2010]
- Q193K site-directed mutagenesis, a variant of NifDDELTAHup, nitrogen-fixing ability, H2 production rate, and reduction rate of acetylene (under Ar) of the mutant compared to the NifD control, overview; Anabaena sp. [Masukawa 2010]
- Q193L site-directed mutagenesis, a variant of NifDDELTAHup, nitrogen-fixing ability, H2 production rate, and reduction rate of acetylene (under Ar) of the mutant compared to the NifD control, overview; Anabaena sp. [Masukawa 2010]
- Q193N site-directed mutagenesis, a variant of NifDDELTAHup, nitrogen-fixing ability, H2 production rate, and reduction rate of acetylene (under Ar) of the mutant compared to the NifD control, overview; Anabaena sp. [Masukawa 2010]
- Q193S site-directed mutagenesis, a variant of NifDDELTAHup, nitrogen-fixing ability, H2 production rate, and reduction rate of acetylene (under Ar) of the mutant compared to the NifD control, overview; Anabaena sp. [Masukawa 2010]
- Q193V site-directed mutagenesis, a variant of NifDDELTAHup, nitrogen-fixing ability, H2 production rate, and reduction rate of acetylene (under Ar) of the mutant compared to the NifD control, overview; Anabaena sp. [Masukawa 2010]
- R284C site-directed mutagenesis, a variant of NifDDELTAHup, nitrogen-fixing ability, H2 production rate, and reduction rate of acetylene (under Ar) of the mutant compared to the NifD control, overview; Anabaena sp. [Masukawa 2010]
- R284E site-directed mutagenesis, a variant of NifDDELTAHup, nitrogen-fixing ability, H2 production rate, and reduction rate of acetylene (under Ar) of the mutant compared to the NifD control, overview; Anabaena sp. [Masukawa 2010]
- R284F site-directed mutagenesis, a variant of NifDDELTAHup, nitrogen-fixing ability, H2 production rate, and reduction rate of acetylene (under Ar) of the mutant compared to the NifD control, overview; Anabaena sp. [Masukawa 2010]
- R284H site-directed mutagenesis, a variant of NifDDELTAHup, nitrogen-fixing ability, H2 production rate, and reduction rate of acetylene (under Ar) of the mutant compared to the NifD control, overview; Anabaena sp. [Masukawa 2010]
- R284K site-directed mutagenesis, a variant of NifDDELTAHup, nitrogen-fixing ability, H2 production rate, and reduction rate of acetylene (under Ar) of the mutant compared to the NifD control, overview; Anabaena sp. [Masukawa 2010]
- R284L site-directed mutagenesis, a variant of NifDDELTAHup, nitrogen-fixing ability, H2 production rate, and reduction rate of acetylene (under Ar) of the mutant compared to the NifD control, overview; Anabaena sp. [Masukawa 2010]
- R284Q site-directed mutagenesis, a variant of NifDDELTAHup, nitrogen-fixing ability, H2 production rate, and reduction rate of acetylene (under Ar) of the mutant compared to the NifD control, overview; Anabaena sp. [Masukawa 2010]
- R284T site-directed mutagenesis, a variant of NifDDELTAHup, nitrogen-fixing ability, H2 production rate, and reduction rate of acetylene (under Ar) of the mutant compared to the NifD control, overview; Anabaena sp. [Masukawa 2010]
- R284Y site-directed mutagenesis, a variant of NifDDELTAHup, nitrogen-fixing ability, H2 production rate, and reduction rate of acetylene (under Ar) of the mutant compared to the NifD control, overview; Anabaena sp. [Masukawa 2010]
- R96Q (the substitution of Arg to Gln at position 96 makes the active site pocket environment more hydrophobic than that of the native enzyme); Azotobacter vinelandii [Keable 2018]
- S188C (mutation in the MoFe protein of nitrogenase. Electron transfer to the MoFe state that contains P-cluster PN and FeMo-cofactor MN is conformationally gated in both wild-type MoFe and S188C mutant MoFe protein and the amino acid substitution S188C does not alter the conformational gate); Azotobacter vinelandii [Danyal 2011]
- S188C (site-directed mutagenesis, mutation of a residue within the P-cluster of the beta-subunit, alters the EPR signal of the MoFe protein); Azotobacter vinelandii [Igarashi 2003]
- S285A site-directed mutagenesis, a variant of NifDDELTAHup, nitrogen-fixing ability, H2 production rate, and reduction rate of acetylene (under Ar) of the mutant compared to the NifD control, overview; Anabaena sp. [Masukawa 2010]
- S285C site-directed mutagenesis, a variant of NifDDELTAHup, nitrogen-fixing ability, H2 production rate, and reduction rate of acetylene (under Ar) of the mutant compared to the NifD control, overview; Anabaena sp. [Masukawa 2010]
- S285D site-directed mutagenesis, a variant of NifDDELTAHup, nitrogen-fixing ability, H2 production rate, and reduction rate of acetylene (under Ar) of the mutant compared to the NifD control, overview; Anabaena sp. [Masukawa 2010]
- S285G site-directed mutagenesis, a variant of NifDDELTAHup, nitrogen-fixing ability, H2 production rate, and reduction rate of acetylene (under Ar) of the mutant compared to the NifD control, overview; Anabaena sp. [Masukawa 2010]
- S285M site-directed mutagenesis, a variant of NifDDELTAHup, nitrogen-fixing ability, H2 production rate, and reduction rate of acetylene (under Ar) of the mutant compared to the NifD control, overview; Anabaena sp. [Masukawa 2010]
- S285N site-directed mutagenesis, a variant of NifDDELTAHup, nitrogen-fixing ability, H2 production rate, and reduction rate of acetylene (under Ar) of the mutant compared to the NifD control, overview; Anabaena sp. [Masukawa 2010]
- S285Q site-directed mutagenesis, a variant of NifDDELTAHup, nitrogen-fixing ability, H2 production rate, and reduction rate of acetylene (under Ar) of the mutant compared to the NifD control, overview; Anabaena sp. [Masukawa 2010]
- S285T site-directed mutagenesis, a variant of NifDDELTAHup, nitrogen-fixing ability, H2 production rate, and reduction rate of acetylene (under Ar) of the mutant compared to the NifD control, overview; Anabaena sp. [Masukawa 2010]
- S69G (alpha-subunit MoFe protein, resistant to inhibition by C2H2, thus acetylene binding/reduction site is not directly relevant to the mechanism of nitrogen reduction); Azotobacter vinelandii [Christiansen 2000]

References:
[Eady 1980] Eady, R.R. Isolation and characterization of various nitrogenases (1980), Methods Enzymol., 69, 753-778.
[Winter 1976] Winter, H.C.; Burris, R.H. Nitrogenase (1976), Annu. Rev. Biochem., 45, 409-426.
[Houchins 1984] Houchins, J.P. The physiology and biochemistry of hydrogen metabolism in cyanobacteria (1984), Biochim. Biophys. Acta, 768, 227-255.
[Fuhrmann 1982] Fuhrmann, M.; Hennecke, H. Coding properties of cloned nitrogenase structural genes from Rhizobium japonicum (1982), Mol. Gen. Genet., 187, 419-425.
[Pau 1989b] Pau, R.N.; Mitchenall, L.A.; Robson, R.L. Genetic evidence for an Azotobacter vinelandii nitrogenase lacking molybdenum and vanadium (1989), J. Bacteriol., 171, 124-129.
[Whitting 1974] Whitting, M.J.; Dilworth, M.J. Legume root nodule nitrogenase. Purification, properties, and studies on its genetic control (1974), Biochim. Biophys. Acta, 371, 337-351.
[Schneider 1997] Schneider, K.; Gollan, U.; Drottboom, M.; Selsemeier-Voigt, S.; Muller, A. Comparative biochemical characterization of the iron-only nitrogenase and the molybdenum nitrogenase from Rhodobacter capsulatus (1997), Eur. J. Biochem., 244, 789-800.
[Christiansen 1998] Christiansen, J.; Goodwin, P.J.; Lanzilotta, W.N.; Seefeldt, L.C.; Dean, D.R. Catalytic and biophysical properties of a nitrogenase Apo-MoFe protein produced by a nifB-deletion mutant of Azotobacter vinelandii (1998), Biochemistry, 37, 12611-12623.
[Fisher 2000] Fisher, K.; Dilworth, M.J.; Kim, C.H.; Newton, W.E. Azotobacter vinelandii nitrogenases with substitutions in the FeMo-cofactor environment of the MoFe protein: effects of acetylene or ethylene on interactions with H+, HCN, and CN- (2000), Biochemistry, 39, 10855-10865.
[Bursey 1998] Bursey, E.H.; Burgess, B.K. Characterization of a variant iron protein of nitrogenase that is impaired in its ability to adopt the MgATP-induced conformational change (1998), J. Biol. Chem., 273, 16927-16934.
[Christiansen 2000] Christiansen, J.; Cash, V.L.; Seefeldt, L.C.; Dean, D.R. Isolation and characterization of an acetylene-resistant nitrogenase (2000), J. Biol. Chem., 275, 11459-11464.
[Dilworth 1998] Dilworth, M.J.; Fisher, K.; Kim, C.H.; Newton, W.E. Effects on substrate reduction of substitution of histidine-195 by glutamine in the alpha-subunit of the MoFe protein of Azotobacter vinelandii nitrogenase (1998), Biochemistry, 37, 17495-17505.
[Kim 1995] Kim, C.H.; Newton, W.E.; Dean, D.R. Role of the MoFe protein alpha-subunit histidine-195 residue in FeMo-cofactor binding and nitrogenase catalysis (1995), Biochemistry, 34, 2798-2808.
[Igarashi 2003] Igarashi, R.Y.; Seefeldt, L.C. Nitrogen fixation: the mechanism of the Mo-dependent nitrogenase (2003), Crit. Rev. Biochem. Mol. Biol., 38, 351-384.
[Klassen 2003] Klassen, G.; de Oliveira Pedrosa, F.; de Souza, E.M.; Yates, M.G.; Rigo, L.U. Nitrogenase activity of Herbaspirillum seropedicae grown under low iron levels requires the products of nifXorf1 genes (2003), FEMS Microbiol. Lett., 224, 255-259.
[Zhang 2005] Zhang, Y.; Pohlmann, E.L.; Roberts, G.P. GlnD is essential for NifA activation, NtrB/NtrC-regulated gene expression, and posttranslational regulation of nitrogenase activity in the photosynthetic, nitrogen-fixing bacterium Rhodospirillum rubrum (2005), J. Bacteriol., 187, 1254-1265.
[Huergo 2005] Huergo, L.F.; Filipaki, A.; Chubatsu, L.S.; Yates, M.G.; Steffens, M.B.; Pedrosa, F.O.; Souza, E.M. Effect of the over-expression of PII and PZ proteins on the nitrogenase activity of Azospirillum brasilense (2005), FEMS Microbiol. Lett., 253, 47-54.
[Dodsworth 2005] Dodsworth, J.A.; Cady, N.C.; Leigh, J.A. 2-Oxoglutarate and the PII homologues NifI1 and NifI2 regulate nitrogenase activity in cell extracts of Methanococcus maripaludis (2005), Mol. Microbiol., 56, 1527-1538.
[Hu 2005] Hu, Y.; Corbett, M.C.; Fay, A.W.; Webber, J.A.; Hedman, B.; Hodgson, K.O.; Ribbe, M.W. Nitrogenase reactivity with P-cluster variants (2005), Proc. Natl. Acad. Sci. USA, 102, 13825-13830.
[Dos Santos 2007] Dos Santos, P.C.; Mayer, S.M.; Barney, B.M.; Seefeldt, L.C.; Dean, D.R. Alkyne substrate interaction within the nitrogenase MoFe protein (2007), J. Inorg. Biochem., 101, 1642-1648.
[Curatti 2007] Curatti, L.; Hernandez, J.A.; Igarashi, R.Y.; Soboh, B.; Zhao, D.; Rubio, L.M. In vitro synthesis of the iron-molybdenum cofactor of nitrogenase from iron, sulfur, molybdenum, and homocitrate using purified proteins (2007), Proc. Natl. Acad. Sci. USA, 104, 17626-17631.
[Kato 2010] Kato, K.; Kanahama, K.; Kanayama, Y. Involvement of nitric oxide in the inhibition of nitrogenase activity by nitrate in Lotus root nodules (2010), J. Plant Physiol., 167, 238-241.
[Huang 2011] Huang, K.; Ma, J.; Yuan, Y.; Gao, Y. Cloning, expression, purification, crystallization and preliminary crystallographic analysis of NifH2 from Methanocaldococcus jannaschii (2011), Acta Crystallogr. Sect. F, 67, 133-135.
[Masukawa 2010] Masukawa, H.; Inoue, K.; Sakurai, H.; Wolk, C.P.; Hausinger, R.P. Site-directed mutagenesis of the Anabaena sp. strain PCC 7120 nitrogenase active site to increase photobiological hydrogen production (2010), Appl. Environ. Microbiol., 76, 6741-6750.
[Hu 2010] Hu, Y.; Fay, A.W.; Lee, C.C.; Wiig, J.A.; Ribbe, M.W. Dual functions of NifEN: insights into the evolution and mechanism of nitrogenase (2010), Dalton Trans., 39, 2964-2971.
[Compaore 2010] Compaore, J.; Stal, L. Oxygen and the light-dark cycle of nitrogenase activity in two unicellular cyanobacteria (2010), Environ. Microbiol., 12, 54-62.
[Soboh 2010] Soboh, B.; Boyd, E.S.; Zhao, D.; Peters, J.W.; Rubio, L.M. Substrate specificity and evolutionary implications of a NifDK enzyme carrying NifB-co at its active site (2010), FEBS Lett., 584, 1487-1492.
[Roth 2010] Roth, L.E.; Nguyen, J.C.; Tezcan, F.A. ATP- and iron-protein-independent activation of nitrogenase catalysis by light (2010), J. Am. Chem. Soc., 132, 13672-13674.
[Sarma 2010] Sarma, R.; Barney, B.; Keable, S.; Dean, D.; Seefeldt, L.; Peters, J. Insights into substrate binding at FeMo-cofactor in nitrogenase from the structure of an alpha70Ile MoFe protein variant (2010), J. Inorg. Biochem., 104, 385-389.
[Thapanapongworakul 2010] Thapanapongworakul, N.; Nomura, M.; Shimoda, Y.; Sato, S.; Tabata, S.; Tajima, S. NAD+-malic enzyme affects nitrogenase activity of Mesorhizobium loti bacteroids in Lotus japonicus nodules (2010), Plant Biotechnol., 27, 31-316.
[Lee 2010] Lee, C.C.; Hu, Y.; Ribbe, M.W. Vanadium nitrogenase reduces CO (2010), Science, 329, 642.
[Kaiser 2011] Kaiser, J.T.; Hu, Y.; Wiig, J.A.; Rees, D.C.; Ribbe, M.W. Structure of precursor-bound NifEN: a nitrogenase FeMo cofactor maturase/insertase (2011), Science, 331, 91-94.
[Heiniger 2012] Heiniger, E.K.; Oda, Y.; Samanta, S.K.; Harwood, C.S. How posttranslational modification of nitrogenase is circumvented in Rhodopseudomonas palustris strains that produce hydrogen gas constitutively (2012), Appl. Environ. Microbiol., 78, 1023-1032.
[Danyal 2011] Danyal, K.; Dean, D.R.; Hoffman, B.M.; Seefeldt, L.C. Electron transfer within nitrogenase: evidence for a deficit-spending mechanism (2011), Biochemistry, 50, 9255-9263.
[Wiig 2011] Wiig, J.A.; Hu, Y.; Ribbe, M.W. NifEN-B complex of Azotobacter vinelandii is fully functional in nitrogenase FeMo cofactor assembly (2011), Proc. Natl. Acad. Sci. USA, 108, 8623-8627.
[Lee 2012] Lee, C.C.; Hu, Y.; Ribbe, M.W. ATP-independent substrate reduction by nitrogenase P-cluster variant (2012), Proc. Natl. Acad. Sci. USA, 109, 6922-6926.
[Shaw 2014] Shaw, S.; Lukoyanov, D.; Danyal, K.; Dean, D.R.; Hoffman, B.M.; Seefeldt, L.C. Nitrite and hydroxylamine as nitrogenase substrates mechanistic implications for the pathway of N2 reduction (2014), J. Am. Chem. Soc., 136, 12776-12783 .
[Scott 2014] Scott, A.D.; Pelmenschikov, V.; Guo, Y.; Yan, L.; Wang, H.; George, S.J.; Dapper, C.H.; Newton, W.E.; Yoda, Y.; Tanaka, Y.; Cramer, S.P. Structural characterization of CO-inhibited Mo-nitrogenase by combined application of nuclear resonance vibrational spectroscopy, extended X-ray absorption fine structure, and density functional theory new insights into the effects of CO binding and the (2014), J. Am. Chem. Soc., 136, 15942-15954 .
[Keable 2018] Keable, S.; Vertemara, J.; Zadvornyy, O.; Eilers, B.; Danyal, K.; Rasmussen, A.; De Gioia, L.; Zampella, G.; Seefeldt, L.; Peters, J. Structural characterization of the nitrogenase molybdenum-iron protein with the substrate acetylene trapped near the active site (2018), J. Inorg. Biochem., 180, 129-134 .
[Stal 2017] Stal, L.J.; Sci. Rep. 7, 5402 (2017) The effect of oxygen concentration and temperature on nitrogenase activity in the heterocystous cyanobacterium Fischerella sp.
[Liu 2019] Liu, X.; Zhao, X.; Li, X.; Chen, S. Suppression of hesA mutation on nitrogenase activity in Paenibacillus polymyxa WLY78 with the addition of high levels of molybdate or cystine (2019), PeerJ, 7, e6294.